Pathway figure: Systems glycobiology for discovering drug targets, biomarkers, and rational designs for glyco-immunotherapy
Paper: Systems glycobiology for discovering drug targets, biomarkers, and rational designs for glyco-immunotherapy. Austin W. T. Chiang, et al. J Biomed Sci. 2021;28:50. PMC8218521, F1
Automatic matches of the figure's words to Homo sapiens gene names (unchecked): CD80, MUC1, CD19, GAL, CD86
Automatic matches of the figure's words to Mus musculus gene names (unchecked): Cd80, Muc1, Cd19, Gal, Cd86

Caption: Current knowledge about the glycosylation roles in the cancer immunotherapy. A Schematic view of the glycosylation, cancer immunotherapies (mAb-based ICIs and CAR-T cell), and their targets. Cancer immunotherapies are developed to target the immune checkpoints (e.g., PD-1 and CTLA-4 on the T cell or their ligands (e.g., PD-L1/PD-L2 and CD80/CD86) on the tumor cell), which are processed via the glycosylation machinery and decorated with glycans. The glycosylation machinery is regulated by miRNAs (red color). These glycans might impact on the efficacy of immune checkpoints therapies. B Current knowledge about glycosylation on the immune checkpoint pathway: tumor cell (MUC1, CD80, and PD-L1/L2), T cell (PD-1 and CATLA4), and immune checkpoint therapeutic (ICI). C 11 well-known glycan targets (tumor glycan epitopes) of cancer immunotherapeutic on the tumor cells
